Organism: Pectobacterium carotovorum subsp. carotovorum (strain PC1)

Sub-pathway: AMP from IMP
Step 1 of 2: Adenylosuccinate synthetase, gene purA (PC1_3716), UniProt C6DFJ2, EC 6.3.4.4
  IMP + L-aspartate + GTP = N(6)-(1,2-dicarboxyethyl)-AMP + GDP + phosphate + 2 H(+) [RHEA:15753]
  Cofactors: Mg(2+)
  Location: Cytoplasm
  Function: Plays an important role in the de novo pathway of purine nucleotide biosynthesis. Catalyzes the first committed step in the biosynthesis of AMP from IMP.
  Evidence for the pathway: by sequence model

Pathway: AMP biosynthesis via de novo pathway (purine metabolism) in Pectobacterium carotovorum subsp. carotovorum (strain PC1).
